Reaction: Adenosine-GDP-cobinamide + N1-(5-Phospho-alpha-D-ribosyl)-5,6-dimethylbenzimidazole <-> GMP + Cobalamin 5'-phosphate (SABIO-RK)
KEGG Reaction: R11174
MetaNetX Reaction: MNXR172541

Pseudomonas denitrificans: adenosylcobinamide-GDP ribazoletransferase (EC 2.7.8.26), cobV (P29936). Source: Genetic analysis, nucleotide sequence, and products of two Pseudomonas denitrificans cob genes encoding nicotinate-nucleotide: dimethylbenzimidazole phosphoribosyltransferase and cobalamin (5'-phosphate) synthase (PMID 1917841).
  - Adenosine-GDP-cobinamide + N1-(5-Phospho-alpha-D-ribosyl)-5,6-dimethylbenzimidazole => GMP + Cobalamin 5'-phosphate; rate law Michaelis-Menten; pH 9, 30 °C; concentration(Adenosine-GDP-cobinamide) 2e-05 M, Km(N1-(5-Phospho-alpha-D-ribosyl)-5,6-dimethylbenzimidazole) 2.7e-06 M, concentration(N1-(5-Phospho-alpha-D-ribosyl)-5,6-dimethylbenzimidazole) 0 to 5e-05 M
  - Adenosine-GDP-cobinamide + N1-(5-Phospho-alpha-D-ribosyl)-5,6-dimethylbenzimidazole => GMP + Cobalamin 5'-phosphate; rate law Michaelis-Menten; pH 9, 30 °C; concentration(N1-(5-Phospho-alpha-D-ribosyl)-5,6-dimethylbenzimidazole) 5e-05 M, Km(Adenosine-GDP-cobinamide) 9e-07 M, concentration(Adenosine-GDP-cobinamide) 0 to 2e-05 M